Regulated entity: NPR1
Type: protein
Organism: Homo sapiens
Identifier: P16066
Protein name: Atrial natriuretic peptide receptor 1

Curated causal relations that act on it:
- NPPA (Natriuretic peptides A) up-regulates NPR1 by binding.
  Evidence (PMID 15911069; Homo sapiens): Natriuretic peptide receptor-a (npra) is the biological receptor of the peptide hormones atrial natriuretic peptide (anp) and brain natriuretic peptide (bnp)